Pyridoxine 5'-phosphate biosynthesis in Ehrlichia canis (strain Jake)

Class: Cofactor biosynthesis

Sub-pathway: pyridoxine 5'-phosphate from D-erythrose 4-phosphate
Step 5 of 5: Pyridoxine 5'-phosphate synthase, gene pdxJ (Ecaj_0273), UniProt Q3YSI5, EC 2.6.99.2
  3-amino-2-oxopropyl phosphate + 1-deoxy-D-xylulose 5-phosphate = pyridoxine 5'-phosphate + phosphate + 2 H2O + H(+) [RHEA:15265]
  Location: Cytoplasm
  Evidence for the pathway: by sequence model
